Curated chemical-gene interactions, Comparative Toxicogenomics Database (part 88 of 110)
Organism: Homo sapiens

- [NOG protein co-treated with Phenylmercuric Acetate co-treated with the compound co-treated with 4-(5-benzo(1,3)dioxol-5-yl-4-pyridin-2-yl-1H-imidazol-2-yl)benzamide] results in increased expression of STXBP5 mRNA (PMID 27188386)
- [NOG protein co-treated with Phenylmercuric Acetate co-treated with the compound co-treated with 4-(5-benzo(1,3)dioxol-5-yl-4-pyridin-2-yl-1H-imidazol-2-yl)benzamide] results in increased expression of STXBP6 mRNA (PMID 27188386)
- [NOG protein co-treated with Phenylmercuric Acetate co-treated with the compound co-treated with 4-(5-benzo(1,3)dioxol-5-yl-4-pyridin-2-yl-1H-imidazol-2-yl)benzamide] results in increased expression of STYK1 mRNA (PMID 27188386)
- [NOG protein co-treated with Phenylmercuric Acetate co-treated with the compound co-treated with 4-(5-benzo(1,3)dioxol-5-yl-4-pyridin-2-yl-1H-imidazol-2-yl)benzamide] results in increased expression of SULF2 mRNA (PMID 27188386)
- [NOG protein co-treated with Phenylmercuric Acetate co-treated with the compound co-treated with 4-(5-benzo(1,3)dioxol-5-yl-4-pyridin-2-yl-1H-imidazol-2-yl)benzamide] results in increased expression of SULT1A1 mRNA (PMID 27188386)
- [NOG protein co-treated with Phenylmercuric Acetate co-treated with the compound co-treated with 4-(5-benzo(1,3)dioxol-5-yl-4-pyridin-2-yl-1H-imidazol-2-yl)benzamide] results in increased expression of SULT1A2 mRNA (PMID 27188386)
- [NOG protein co-treated with Phenylmercuric Acetate co-treated with the compound co-treated with 4-(5-benzo(1,3)dioxol-5-yl-4-pyridin-2-yl-1H-imidazol-2-yl)benzamide] results in increased expression of SULT1C2 mRNA (PMID 27188386)
- [NOG protein co-treated with Phenylmercuric Acetate co-treated with the compound co-treated with 4-(5-benzo(1,3)dioxol-5-yl-4-pyridin-2-yl-1H-imidazol-2-yl)benzamide] results in increased expression of SULT1C4 mRNA (PMID 27188386)
- [NOG protein co-treated with Phenylmercuric Acetate co-treated with the compound co-treated with 4-(5-benzo(1,3)dioxol-5-yl-4-pyridin-2-yl-1H-imidazol-2-yl)benzamide] results in increased expression of SV2C mRNA (PMID 27188386)
- [NOG protein co-treated with Phenylmercuric Acetate co-treated with the compound co-treated with 4-(5-benzo(1,3)dioxol-5-yl-4-pyridin-2-yl-1H-imidazol-2-yl)benzamide] results in increased expression of SVEP1 mRNA (PMID 27188386)
- [NOG protein co-treated with Phenylmercuric Acetate co-treated with the compound co-treated with 4-(5-benzo(1,3)dioxol-5-yl-4-pyridin-2-yl-1H-imidazol-2-yl)benzamide] results in increased expression of SVIL mRNA (PMID 27188386)
- [NOG protein co-treated with Phenylmercuric Acetate co-treated with the compound co-treated with 4-(5-benzo(1,3)dioxol-5-yl-4-pyridin-2-yl-1H-imidazol-2-yl)benzamide] results in increased expression of SVIP mRNA (PMID 27188386)
- [NOG protein co-treated with Phenylmercuric Acetate co-treated with the compound co-treated with 4-(5-benzo(1,3)dioxol-5-yl-4-pyridin-2-yl-1H-imidazol-2-yl)benzamide] results in increased expression of SYBU mRNA (PMID 27188386)
- [NOG protein co-treated with Phenylmercuric Acetate co-treated with the compound co-treated with 4-(5-benzo(1,3)dioxol-5-yl-4-pyridin-2-yl-1H-imidazol-2-yl)benzamide] results in increased expression of SYK mRNA (PMID 27188386)
- [NOG protein co-treated with Phenylmercuric Acetate co-treated with the compound co-treated with 4-(5-benzo(1,3)dioxol-5-yl-4-pyridin-2-yl-1H-imidazol-2-yl)benzamide] results in increased expression of SYNE1 mRNA (PMID 27188386)
- [NOG protein co-treated with Phenylmercuric Acetate co-treated with the compound co-treated with 4-(5-benzo(1,3)dioxol-5-yl-4-pyridin-2-yl-1H-imidazol-2-yl)benzamide] results in increased expression of SYNE3 mRNA (PMID 27188386)
- [NOG protein co-treated with Phenylmercuric Acetate co-treated with the compound co-treated with 4-(5-benzo(1,3)dioxol-5-yl-4-pyridin-2-yl-1H-imidazol-2-yl)benzamide] results in increased expression of SYNGR1 mRNA (PMID 27188386)
- [NOG protein co-treated with Phenylmercuric Acetate co-treated with the compound co-treated with 4-(5-benzo(1,3)dioxol-5-yl-4-pyridin-2-yl-1H-imidazol-2-yl)benzamide] results in increased expression of SYNJ2 mRNA (PMID 27188386)
- [NOG protein co-treated with Phenylmercuric Acetate co-treated with the compound co-treated with 4-(5-benzo(1,3)dioxol-5-yl-4-pyridin-2-yl-1H-imidazol-2-yl)benzamide] results in increased expression of SYNM mRNA (PMID 27188386)
- [NOG protein co-treated with Phenylmercuric Acetate co-treated with the compound co-treated with 4-(5-benzo(1,3)dioxol-5-yl-4-pyridin-2-yl-1H-imidazol-2-yl)benzamide] results in increased expression of SYTL5 mRNA (PMID 27188386)
- [NOG protein co-treated with Phenylmercuric Acetate co-treated with the compound co-treated with 4-(5-benzo(1,3)dioxol-5-yl-4-pyridin-2-yl-1H-imidazol-2-yl)benzamide] results in increased expression of TAC1 mRNA (PMID 27188386)
- [NOG protein co-treated with Phenylmercuric Acetate co-treated with the compound co-treated with 4-(5-benzo(1,3)dioxol-5-yl-4-pyridin-2-yl-1H-imidazol-2-yl)benzamide] results in increased expression of TACC1 mRNA (PMID 27188386)
- [NOG protein co-treated with Phenylmercuric Acetate co-treated with the compound co-treated with 4-(5-benzo(1,3)dioxol-5-yl-4-pyridin-2-yl-1H-imidazol-2-yl)benzamide] results in increased expression of TACSTD2 mRNA (PMID 27188386)
- [NOG protein co-treated with Phenylmercuric Acetate co-treated with the compound co-treated with 4-(5-benzo(1,3)dioxol-5-yl-4-pyridin-2-yl-1H-imidazol-2-yl)benzamide] results in increased expression of TAF13 mRNA (PMID 27188386)
- [NOG protein co-treated with Phenylmercuric Acetate co-treated with the compound co-treated with 4-(5-benzo(1,3)dioxol-5-yl-4-pyridin-2-yl-1H-imidazol-2-yl)benzamide] results in increased expression of TAGLN2 mRNA (PMID 27188386)
- [NOG protein co-treated with Phenylmercuric Acetate co-treated with the compound co-treated with 4-(5-benzo(1,3)dioxol-5-yl-4-pyridin-2-yl-1H-imidazol-2-yl)benzamide] results in increased expression of TAGLN mRNA (PMID 27188386)
- [NOG protein co-treated with Phenylmercuric Acetate co-treated with the compound co-treated with 4-(5-benzo(1,3)dioxol-5-yl-4-pyridin-2-yl-1H-imidazol-2-yl)benzamide] results in increased expression of TANC1 mRNA (PMID 27188386)
- [NOG protein co-treated with Phenylmercuric Acetate co-treated with the compound co-treated with 4-(5-benzo(1,3)dioxol-5-yl-4-pyridin-2-yl-1H-imidazol-2-yl)benzamide] results in increased expression of TANC2 mRNA (PMID 27188386)
- [NOG protein co-treated with Phenylmercuric Acetate co-treated with the compound co-treated with 4-(5-benzo(1,3)dioxol-5-yl-4-pyridin-2-yl-1H-imidazol-2-yl)benzamide] results in increased expression of TAOK3 mRNA (PMID 27188386)
- [NOG protein co-treated with Phenylmercuric Acetate co-treated with the compound co-treated with 4-(5-benzo(1,3)dioxol-5-yl-4-pyridin-2-yl-1H-imidazol-2-yl)benzamide] results in increased expression of TAX1BP3 mRNA (PMID 27188386)
- [NOG protein co-treated with Phenylmercuric Acetate co-treated with the compound co-treated with 4-(5-benzo(1,3)dioxol-5-yl-4-pyridin-2-yl-1H-imidazol-2-yl)benzamide] results in increased expression of TBC1D2 mRNA (PMID 27188386)
- [NOG protein co-treated with Phenylmercuric Acetate co-treated with the compound co-treated with 4-(5-benzo(1,3)dioxol-5-yl-4-pyridin-2-yl-1H-imidazol-2-yl)benzamide] results in increased expression of TC2N mRNA (PMID 27188386)
- [NOG protein co-treated with Phenylmercuric Acetate co-treated with the compound co-treated with 4-(5-benzo(1,3)dioxol-5-yl-4-pyridin-2-yl-1H-imidazol-2-yl)benzamide] results in increased expression of TCAIM mRNA (PMID 27188386)
- [NOG protein co-treated with Phenylmercuric Acetate co-treated with the compound co-treated with 4-(5-benzo(1,3)dioxol-5-yl-4-pyridin-2-yl-1H-imidazol-2-yl)benzamide] results in increased expression of TCEAL7 mRNA (PMID 27188386)
- [NOG protein co-treated with Phenylmercuric Acetate co-treated with the compound co-treated with 4-(5-benzo(1,3)dioxol-5-yl-4-pyridin-2-yl-1H-imidazol-2-yl)benzamide] results in increased expression of TCEAL9 mRNA (PMID 27188386)
- [NOG protein co-treated with Phenylmercuric Acetate co-treated with the compound co-treated with 4-(5-benzo(1,3)dioxol-5-yl-4-pyridin-2-yl-1H-imidazol-2-yl)benzamide] results in increased expression of TCERG1L mRNA (PMID 27188386)
- [NOG protein co-treated with Phenylmercuric Acetate co-treated with the compound co-treated with 4-(5-benzo(1,3)dioxol-5-yl-4-pyridin-2-yl-1H-imidazol-2-yl)benzamide] results in increased expression of TCIM mRNA (PMID 27188386)
- [NOG protein co-treated with Phenylmercuric Acetate co-treated with the compound co-treated with 4-(5-benzo(1,3)dioxol-5-yl-4-pyridin-2-yl-1H-imidazol-2-yl)benzamide] results in increased expression of TDRP mRNA (PMID 27188386)
- [NOG protein co-treated with Phenylmercuric Acetate co-treated with the compound co-treated with 4-(5-benzo(1,3)dioxol-5-yl-4-pyridin-2-yl-1H-imidazol-2-yl)benzamide] results in increased expression of TENM1 mRNA (PMID 27188386)
- [NOG protein co-treated with Phenylmercuric Acetate co-treated with the compound co-treated with 4-(5-benzo(1,3)dioxol-5-yl-4-pyridin-2-yl-1H-imidazol-2-yl)benzamide] results in increased expression of TENM2 mRNA (PMID 27188386)
- [NOG protein co-treated with Phenylmercuric Acetate co-treated with the compound co-treated with 4-(5-benzo(1,3)dioxol-5-yl-4-pyridin-2-yl-1H-imidazol-2-yl)benzamide] results in increased expression of TENT5A mRNA (PMID 27188386)
- [NOG protein co-treated with Phenylmercuric Acetate co-treated with the compound co-treated with 4-(5-benzo(1,3)dioxol-5-yl-4-pyridin-2-yl-1H-imidazol-2-yl)benzamide] results in increased expression of TENT5C mRNA (PMID 27188386)
- [NOG protein co-treated with Phenylmercuric Acetate co-treated with the compound co-treated with 4-(5-benzo(1,3)dioxol-5-yl-4-pyridin-2-yl-1H-imidazol-2-yl)benzamide] results in increased expression of TES mRNA (PMID 27188386)
- [NOG protein co-treated with Phenylmercuric Acetate co-treated with the compound co-treated with 4-(5-benzo(1,3)dioxol-5-yl-4-pyridin-2-yl-1H-imidazol-2-yl)benzamide] results in increased expression of TEX264 mRNA (PMID 27188386)
- [NOG protein co-treated with Phenylmercuric Acetate co-treated with the compound co-treated with 4-(5-benzo(1,3)dioxol-5-yl-4-pyridin-2-yl-1H-imidazol-2-yl)benzamide] results in increased expression of TFAP2A mRNA (PMID 27188386)
- [NOG protein co-treated with Phenylmercuric Acetate co-treated with the compound co-treated with 4-(5-benzo(1,3)dioxol-5-yl-4-pyridin-2-yl-1H-imidazol-2-yl)benzamide] results in increased expression of TFPI2 mRNA (PMID 27188386)
- [NOG protein co-treated with Phenylmercuric Acetate co-treated with the compound co-treated with 4-(5-benzo(1,3)dioxol-5-yl-4-pyridin-2-yl-1H-imidazol-2-yl)benzamide] results in increased expression of TFPI mRNA (PMID 27188386)
- [NOG protein co-treated with Phenylmercuric Acetate co-treated with the compound co-treated with 4-(5-benzo(1,3)dioxol-5-yl-4-pyridin-2-yl-1H-imidazol-2-yl)benzamide] results in increased expression of TGFB1I1 mRNA (PMID 27188386)
- [NOG protein co-treated with Phenylmercuric Acetate co-treated with the compound co-treated with 4-(5-benzo(1,3)dioxol-5-yl-4-pyridin-2-yl-1H-imidazol-2-yl)benzamide] results in increased expression of TGFB2 mRNA (PMID 27188386)
- [NOG protein co-treated with Phenylmercuric Acetate co-treated with the compound co-treated with 4-(5-benzo(1,3)dioxol-5-yl-4-pyridin-2-yl-1H-imidazol-2-yl)benzamide] results in increased expression of THBD mRNA (PMID 27188386)
- [NOG protein co-treated with Phenylmercuric Acetate co-treated with the compound co-treated with 4-(5-benzo(1,3)dioxol-5-yl-4-pyridin-2-yl-1H-imidazol-2-yl)benzamide] results in increased expression of THBS1 mRNA (PMID 27188386)
- [NOG protein co-treated with Phenylmercuric Acetate co-treated with the compound co-treated with 4-(5-benzo(1,3)dioxol-5-yl-4-pyridin-2-yl-1H-imidazol-2-yl)benzamide] results in increased expression of THBS2 mRNA (PMID 27188386)
- [NOG protein co-treated with Phenylmercuric Acetate co-treated with the compound co-treated with 4-(5-benzo(1,3)dioxol-5-yl-4-pyridin-2-yl-1H-imidazol-2-yl)benzamide] results in increased expression of THRB mRNA (PMID 27188386)
- [NOG protein co-treated with Phenylmercuric Acetate co-treated with the compound co-treated with 4-(5-benzo(1,3)dioxol-5-yl-4-pyridin-2-yl-1H-imidazol-2-yl)benzamide] results in increased expression of THSD7A mRNA (PMID 27188386)
- [NOG protein co-treated with Phenylmercuric Acetate co-treated with the compound co-treated with 4-(5-benzo(1,3)dioxol-5-yl-4-pyridin-2-yl-1H-imidazol-2-yl)benzamide] results in increased expression of THUMPD3 mRNA (PMID 27188386)
- [NOG protein co-treated with Phenylmercuric Acetate co-treated with the compound co-treated with 4-(5-benzo(1,3)dioxol-5-yl-4-pyridin-2-yl-1H-imidazol-2-yl)benzamide] results in increased expression of TIFA mRNA (PMID 27188386)
- [NOG protein co-treated with Phenylmercuric Acetate co-treated with the compound co-treated with 4-(5-benzo(1,3)dioxol-5-yl-4-pyridin-2-yl-1H-imidazol-2-yl)benzamide] results in increased expression of TIGAR mRNA (PMID 27188386)
- [NOG protein co-treated with Phenylmercuric Acetate co-treated with the compound co-treated with 4-(5-benzo(1,3)dioxol-5-yl-4-pyridin-2-yl-1H-imidazol-2-yl)benzamide] results in increased expression of TIMP2 mRNA (PMID 27188386)
- [NOG protein co-treated with Phenylmercuric Acetate co-treated with the compound co-treated with 4-(5-benzo(1,3)dioxol-5-yl-4-pyridin-2-yl-1H-imidazol-2-yl)benzamide] results in increased expression of TIMP3 mRNA (PMID 27188386)
- [NOG protein co-treated with Phenylmercuric Acetate co-treated with the compound co-treated with 4-(5-benzo(1,3)dioxol-5-yl-4-pyridin-2-yl-1H-imidazol-2-yl)benzamide] results in increased expression of TJP2 mRNA (PMID 27188386)
- [NOG protein co-treated with Phenylmercuric Acetate co-treated with the compound co-treated with 4-(5-benzo(1,3)dioxol-5-yl-4-pyridin-2-yl-1H-imidazol-2-yl)benzamide] results in increased expression of TKT mRNA (PMID 27188386)
- [NOG protein co-treated with Phenylmercuric Acetate co-treated with the compound co-treated with 4-(5-benzo(1,3)dioxol-5-yl-4-pyridin-2-yl-1H-imidazol-2-yl)benzamide] results in increased expression of TLR3 mRNA (PMID 27188386)
- [NOG protein co-treated with Phenylmercuric Acetate co-treated with the compound co-treated with 4-(5-benzo(1,3)dioxol-5-yl-4-pyridin-2-yl-1H-imidazol-2-yl)benzamide] results in increased expression of TLR4 mRNA (PMID 27188386)
- [NOG protein co-treated with Phenylmercuric Acetate co-treated with the compound co-treated with 4-(5-benzo(1,3)dioxol-5-yl-4-pyridin-2-yl-1H-imidazol-2-yl)benzamide] results in increased expression of TM4SF18 mRNA (PMID 27188386)
- [NOG protein co-treated with Phenylmercuric Acetate co-treated with the compound co-treated with 4-(5-benzo(1,3)dioxol-5-yl-4-pyridin-2-yl-1H-imidazol-2-yl)benzamide] results in increased expression of TM4SF1 mRNA (PMID 27188386)
- [NOG protein co-treated with Phenylmercuric Acetate co-treated with the compound co-treated with 4-(5-benzo(1,3)dioxol-5-yl-4-pyridin-2-yl-1H-imidazol-2-yl)benzamide] results in increased expression of TM7SF3 mRNA (PMID 27188386)
- [NOG protein co-treated with Phenylmercuric Acetate co-treated with the compound co-treated with 4-(5-benzo(1,3)dioxol-5-yl-4-pyridin-2-yl-1H-imidazol-2-yl)benzamide] results in increased expression of TMBIM6 mRNA (PMID 27188386)
- [NOG protein co-treated with Phenylmercuric Acetate co-treated with the compound co-treated with 4-(5-benzo(1,3)dioxol-5-yl-4-pyridin-2-yl-1H-imidazol-2-yl)benzamide] results in increased expression of TMC5 mRNA (PMID 27188386)
- [NOG protein co-treated with Phenylmercuric Acetate co-treated with the compound co-treated with 4-(5-benzo(1,3)dioxol-5-yl-4-pyridin-2-yl-1H-imidazol-2-yl)benzamide] results in increased expression of TMC6 mRNA (PMID 27188386)
- [NOG protein co-treated with Phenylmercuric Acetate co-treated with the compound co-treated with 4-(5-benzo(1,3)dioxol-5-yl-4-pyridin-2-yl-1H-imidazol-2-yl)benzamide] results in increased expression of TMED5 mRNA (PMID 27188386)
- [NOG protein co-treated with Phenylmercuric Acetate co-treated with the compound co-treated with 4-(5-benzo(1,3)dioxol-5-yl-4-pyridin-2-yl-1H-imidazol-2-yl)benzamide] results in increased expression of TMEFF2 mRNA (PMID 27188386)
- [NOG protein co-treated with Phenylmercuric Acetate co-treated with the compound co-treated with 4-(5-benzo(1,3)dioxol-5-yl-4-pyridin-2-yl-1H-imidazol-2-yl)benzamide] results in increased expression of TMEM117 mRNA (PMID 27188386)
- [NOG protein co-treated with Phenylmercuric Acetate co-treated with the compound co-treated with 4-(5-benzo(1,3)dioxol-5-yl-4-pyridin-2-yl-1H-imidazol-2-yl)benzamide] results in increased expression of TMEM120A mRNA (PMID 27188386)
- [NOG protein co-treated with Phenylmercuric Acetate co-treated with the compound co-treated with 4-(5-benzo(1,3)dioxol-5-yl-4-pyridin-2-yl-1H-imidazol-2-yl)benzamide] results in increased expression of TMEM132B mRNA (PMID 27188386)
- [NOG protein co-treated with Phenylmercuric Acetate co-treated with the compound co-treated with 4-(5-benzo(1,3)dioxol-5-yl-4-pyridin-2-yl-1H-imidazol-2-yl)benzamide] results in increased expression of TMEM144 mRNA (PMID 27188386)
- [NOG protein co-treated with Phenylmercuric Acetate co-treated with the compound co-treated with 4-(5-benzo(1,3)dioxol-5-yl-4-pyridin-2-yl-1H-imidazol-2-yl)benzamide] results in increased expression of TMEM154 mRNA (PMID 27188386)
- [NOG protein co-treated with Phenylmercuric Acetate co-treated with the compound co-treated with 4-(5-benzo(1,3)dioxol-5-yl-4-pyridin-2-yl-1H-imidazol-2-yl)benzamide] results in increased expression of TMEM200C mRNA (PMID 27188386)
- [NOG protein co-treated with Phenylmercuric Acetate co-treated with the compound co-treated with 4-(5-benzo(1,3)dioxol-5-yl-4-pyridin-2-yl-1H-imidazol-2-yl)benzamide] results in increased expression of TMEM30B mRNA (PMID 27188386)
- [NOG protein co-treated with Phenylmercuric Acetate co-treated with the compound co-treated with 4-(5-benzo(1,3)dioxol-5-yl-4-pyridin-2-yl-1H-imidazol-2-yl)benzamide] results in increased expression of TMEM40 mRNA (PMID 27188386)
- [NOG protein co-treated with Phenylmercuric Acetate co-treated with the compound co-treated with 4-(5-benzo(1,3)dioxol-5-yl-4-pyridin-2-yl-1H-imidazol-2-yl)benzamide] results in increased expression of TMEM71 mRNA (PMID 27188386)
- [NOG protein co-treated with Phenylmercuric Acetate co-treated with the compound co-treated with 4-(5-benzo(1,3)dioxol-5-yl-4-pyridin-2-yl-1H-imidazol-2-yl)benzamide] results in increased expression of TMOD2 mRNA (PMID 27188386)
- [NOG protein co-treated with Phenylmercuric Acetate co-treated with the compound co-treated with 4-(5-benzo(1,3)dioxol-5-yl-4-pyridin-2-yl-1H-imidazol-2-yl)benzamide] results in increased expression of TMOD3 mRNA (PMID 27188386)
- [NOG protein co-treated with Phenylmercuric Acetate co-treated with the compound co-treated with 4-(5-benzo(1,3)dioxol-5-yl-4-pyridin-2-yl-1H-imidazol-2-yl)benzamide] results in increased expression of TMPRSS2 mRNA (PMID 27188386)
- [NOG protein co-treated with Phenylmercuric Acetate co-treated with the compound co-treated with 4-(5-benzo(1,3)dioxol-5-yl-4-pyridin-2-yl-1H-imidazol-2-yl)benzamide] results in increased expression of TMT1A mRNA (PMID 27188386)
- [NOG protein co-treated with Phenylmercuric Acetate co-treated with the compound co-treated with 4-(5-benzo(1,3)dioxol-5-yl-4-pyridin-2-yl-1H-imidazol-2-yl)benzamide] results in increased expression of TMTC3 mRNA (PMID 27188386)
- [NOG protein co-treated with Phenylmercuric Acetate co-treated with the compound co-treated with 4-(5-benzo(1,3)dioxol-5-yl-4-pyridin-2-yl-1H-imidazol-2-yl)benzamide] results in increased expression of TNFAIP2 mRNA (PMID 27188386)
- [NOG protein co-treated with Phenylmercuric Acetate co-treated with the compound co-treated with 4-(5-benzo(1,3)dioxol-5-yl-4-pyridin-2-yl-1H-imidazol-2-yl)benzamide] results in increased expression of TNFAIP6 mRNA (PMID 27188386)
- [NOG protein co-treated with Phenylmercuric Acetate co-treated with the compound co-treated with 4-(5-benzo(1,3)dioxol-5-yl-4-pyridin-2-yl-1H-imidazol-2-yl)benzamide] results in increased expression of TNFRSF10A mRNA (PMID 27188386)
- [NOG protein co-treated with Phenylmercuric Acetate co-treated with the compound co-treated with 4-(5-benzo(1,3)dioxol-5-yl-4-pyridin-2-yl-1H-imidazol-2-yl)benzamide] results in increased expression of TNFRSF10B mRNA (PMID 27188386)
- [NOG protein co-treated with Phenylmercuric Acetate co-treated with the compound co-treated with 4-(5-benzo(1,3)dioxol-5-yl-4-pyridin-2-yl-1H-imidazol-2-yl)benzamide] results in increased expression of TNFRSF10C mRNA (PMID 27188386)
- [NOG protein co-treated with Phenylmercuric Acetate co-treated with the compound co-treated with 4-(5-benzo(1,3)dioxol-5-yl-4-pyridin-2-yl-1H-imidazol-2-yl)benzamide] results in increased expression of TNFRSF10D mRNA (PMID 27188386)
- [NOG protein co-treated with Phenylmercuric Acetate co-treated with the compound co-treated with 4-(5-benzo(1,3)dioxol-5-yl-4-pyridin-2-yl-1H-imidazol-2-yl)benzamide] results in increased expression of TNFRSF11B mRNA (PMID 27188386)
- [NOG protein co-treated with Phenylmercuric Acetate co-treated with the compound co-treated with 4-(5-benzo(1,3)dioxol-5-yl-4-pyridin-2-yl-1H-imidazol-2-yl)benzamide] results in increased expression of TNFRSF12A mRNA (PMID 27188386)
- [NOG protein co-treated with Phenylmercuric Acetate co-treated with the compound co-treated with 4-(5-benzo(1,3)dioxol-5-yl-4-pyridin-2-yl-1H-imidazol-2-yl)benzamide] results in increased expression of TNFRSF21 mRNA (PMID 27188386)
- [NOG protein co-treated with Phenylmercuric Acetate co-treated with the compound co-treated with 4-(5-benzo(1,3)dioxol-5-yl-4-pyridin-2-yl-1H-imidazol-2-yl)benzamide] results in increased expression of TNFSF15 mRNA (PMID 27188386)
- [NOG protein co-treated with Phenylmercuric Acetate co-treated with the compound co-treated with 4-(5-benzo(1,3)dioxol-5-yl-4-pyridin-2-yl-1H-imidazol-2-yl)benzamide] results in increased expression of TNFSF9 mRNA (PMID 27188386)
- [NOG protein co-treated with Phenylmercuric Acetate co-treated with the compound co-treated with 4-(5-benzo(1,3)dioxol-5-yl-4-pyridin-2-yl-1H-imidazol-2-yl)benzamide] results in increased expression of TNIK mRNA (PMID 27188386)
- [NOG protein co-treated with Phenylmercuric Acetate co-treated with the compound co-treated with 4-(5-benzo(1,3)dioxol-5-yl-4-pyridin-2-yl-1H-imidazol-2-yl)benzamide] results in increased expression of TNNT2 mRNA (PMID 27188386)
- [NOG protein co-treated with Phenylmercuric Acetate co-treated with the compound co-treated with 4-(5-benzo(1,3)dioxol-5-yl-4-pyridin-2-yl-1H-imidazol-2-yl)benzamide] results in increased expression of TNPO1 mRNA (PMID 27188386)
- [NOG protein co-treated with Phenylmercuric Acetate co-treated with the compound co-treated with 4-(5-benzo(1,3)dioxol-5-yl-4-pyridin-2-yl-1H-imidazol-2-yl)benzamide] results in increased expression of TOX4 mRNA (PMID 27188386)
- [NOG protein co-treated with Phenylmercuric Acetate co-treated with the compound co-treated with 4-(5-benzo(1,3)dioxol-5-yl-4-pyridin-2-yl-1H-imidazol-2-yl)benzamide] results in increased expression of TP53I3 mRNA (PMID 27188386)
- [NOG protein co-treated with Phenylmercuric Acetate co-treated with the compound co-treated with 4-(5-benzo(1,3)dioxol-5-yl-4-pyridin-2-yl-1H-imidazol-2-yl)benzamide] results in increased expression of TP53TG1 mRNA (PMID 27188386)
- [NOG protein co-treated with Phenylmercuric Acetate co-treated with the compound co-treated with 4-(5-benzo(1,3)dioxol-5-yl-4-pyridin-2-yl-1H-imidazol-2-yl)benzamide] results in increased expression of TP63 mRNA (PMID 27188386)
- [NOG protein co-treated with Phenylmercuric Acetate co-treated with the compound co-treated with 4-(5-benzo(1,3)dioxol-5-yl-4-pyridin-2-yl-1H-imidazol-2-yl)benzamide] results in increased expression of TPCN2 mRNA (PMID 27188386)
- [NOG protein co-treated with Phenylmercuric Acetate co-treated with the compound co-treated with 4-(5-benzo(1,3)dioxol-5-yl-4-pyridin-2-yl-1H-imidazol-2-yl)benzamide] results in increased expression of TPD52L1 mRNA (PMID 27188386)
- [NOG protein co-treated with Phenylmercuric Acetate co-treated with the compound co-treated with 4-(5-benzo(1,3)dioxol-5-yl-4-pyridin-2-yl-1H-imidazol-2-yl)benzamide] results in increased expression of TPK1 mRNA (PMID 27188386)
- [NOG protein co-treated with Phenylmercuric Acetate co-treated with the compound co-treated with 4-(5-benzo(1,3)dioxol-5-yl-4-pyridin-2-yl-1H-imidazol-2-yl)benzamide] results in increased expression of TPM1 mRNA (PMID 27188386)
- [NOG protein co-treated with Phenylmercuric Acetate co-treated with the compound co-treated with 4-(5-benzo(1,3)dioxol-5-yl-4-pyridin-2-yl-1H-imidazol-2-yl)benzamide] results in increased expression of TPP1 mRNA (PMID 27188386)
- [NOG protein co-treated with Phenylmercuric Acetate co-treated with the compound co-treated with 4-(5-benzo(1,3)dioxol-5-yl-4-pyridin-2-yl-1H-imidazol-2-yl)benzamide] results in increased expression of TRADD mRNA (PMID 27188386)
- [NOG protein co-treated with Phenylmercuric Acetate co-treated with the compound co-treated with 4-(5-benzo(1,3)dioxol-5-yl-4-pyridin-2-yl-1H-imidazol-2-yl)benzamide] results in increased expression of TRAK2 mRNA (PMID 27188386)
- [NOG protein co-treated with Phenylmercuric Acetate co-treated with the compound co-treated with 4-(5-benzo(1,3)dioxol-5-yl-4-pyridin-2-yl-1H-imidazol-2-yl)benzamide] results in increased expression of TRAM2 mRNA (PMID 27188386)
- [NOG protein co-treated with Phenylmercuric Acetate co-treated with the compound co-treated with 4-(5-benzo(1,3)dioxol-5-yl-4-pyridin-2-yl-1H-imidazol-2-yl)benzamide] results in increased expression of TRBC1 mRNA (PMID 27188386)
- [NOG protein co-treated with Phenylmercuric Acetate co-treated with the compound co-treated with 4-(5-benzo(1,3)dioxol-5-yl-4-pyridin-2-yl-1H-imidazol-2-yl)benzamide] results in increased expression of TRHDE mRNA (PMID 27188386)
- [NOG protein co-treated with Phenylmercuric Acetate co-treated with the compound co-treated with 4-(5-benzo(1,3)dioxol-5-yl-4-pyridin-2-yl-1H-imidazol-2-yl)benzamide] results in increased expression of TRIB3 mRNA (PMID 27188386)
- [NOG protein co-treated with Phenylmercuric Acetate co-treated with the compound co-treated with 4-(5-benzo(1,3)dioxol-5-yl-4-pyridin-2-yl-1H-imidazol-2-yl)benzamide] results in increased expression of TRIM38 mRNA (PMID 27188386)
- [NOG protein co-treated with Phenylmercuric Acetate co-treated with the compound co-treated with 4-(5-benzo(1,3)dioxol-5-yl-4-pyridin-2-yl-1H-imidazol-2-yl)benzamide] results in increased expression of TRIM5 mRNA (PMID 27188386)
- [NOG protein co-treated with Phenylmercuric Acetate co-treated with the compound co-treated with 4-(5-benzo(1,3)dioxol-5-yl-4-pyridin-2-yl-1H-imidazol-2-yl)benzamide] results in increased expression of TRIM62 mRNA (PMID 27188386)
- [NOG protein co-treated with Phenylmercuric Acetate co-treated with the compound co-treated with 4-(5-benzo(1,3)dioxol-5-yl-4-pyridin-2-yl-1H-imidazol-2-yl)benzamide] results in increased expression of TRIM69 mRNA (PMID 27188386)
- [NOG protein co-treated with Phenylmercuric Acetate co-treated with the compound co-treated with 4-(5-benzo(1,3)dioxol-5-yl-4-pyridin-2-yl-1H-imidazol-2-yl)benzamide] results in increased expression of TRIM6 mRNA (PMID 27188386)
- [NOG protein co-treated with Phenylmercuric Acetate co-treated with the compound co-treated with 4-(5-benzo(1,3)dioxol-5-yl-4-pyridin-2-yl-1H-imidazol-2-yl)benzamide] results in increased expression of TRIML2 mRNA (PMID 27188386)
- [NOG protein co-treated with Phenylmercuric Acetate co-treated with the compound co-treated with 4-(5-benzo(1,3)dioxol-5-yl-4-pyridin-2-yl-1H-imidazol-2-yl)benzamide] results in increased expression of TRIO mRNA (PMID 27188386)
- [NOG protein co-treated with Phenylmercuric Acetate co-treated with the compound co-treated with 4-(5-benzo(1,3)dioxol-5-yl-4-pyridin-2-yl-1H-imidazol-2-yl)benzamide] results in increased expression of TRIP6 mRNA (PMID 27188386)
- [NOG protein co-treated with Phenylmercuric Acetate co-treated with the compound co-treated with 4-(5-benzo(1,3)dioxol-5-yl-4-pyridin-2-yl-1H-imidazol-2-yl)benzamide] results in increased expression of TRMO mRNA (PMID 27188386)
- [NOG protein co-treated with Phenylmercuric Acetate co-treated with the compound co-treated with 4-(5-benzo(1,3)dioxol-5-yl-4-pyridin-2-yl-1H-imidazol-2-yl)benzamide] results in increased expression of TRNP1 mRNA (PMID 27188386)
- [NOG protein co-treated with Phenylmercuric Acetate co-treated with the compound co-treated with 4-(5-benzo(1,3)dioxol-5-yl-4-pyridin-2-yl-1H-imidazol-2-yl)benzamide] results in increased expression of TRPS1 mRNA (PMID 27188386)
- [NOG protein co-treated with Phenylmercuric Acetate co-treated with the compound co-treated with 4-(5-benzo(1,3)dioxol-5-yl-4-pyridin-2-yl-1H-imidazol-2-yl)benzamide] results in increased expression of TSC22D2 mRNA (PMID 27188386)
- [NOG protein co-treated with Phenylmercuric Acetate co-treated with the compound co-treated with 4-(5-benzo(1,3)dioxol-5-yl-4-pyridin-2-yl-1H-imidazol-2-yl)benzamide] results in increased expression of TSHZ1 mRNA (PMID 27188386)
- [NOG protein co-treated with Phenylmercuric Acetate co-treated with the compound co-treated with 4-(5-benzo(1,3)dioxol-5-yl-4-pyridin-2-yl-1H-imidazol-2-yl)benzamide] results in increased expression of TSLP mRNA (PMID 27188386)
- [NOG protein co-treated with Phenylmercuric Acetate co-treated with the compound co-treated with 4-(5-benzo(1,3)dioxol-5-yl-4-pyridin-2-yl-1H-imidazol-2-yl)benzamide] results in increased expression of TSPAN4 mRNA (PMID 27188386)

Compound: dorsomorphin (MeSH C516138)
